SiaR regulon
Haemophilus parasuis SH0165, RegPrecise 3

Biological process: Sialic acid utilization
Effector: Glucosamine-6-phosphate
Regulator family: RpiR
Regulator locus tag: HAPS_0407
Regulog: SiaR - Pasteurellales
Regulator type: Transcription factor
Regulation mode: repressor (activator)
Size: 7 genes in 3 operons
Method: comparative genomics reconstruction; positions are relative to the first gene's start codon

Regulated operons:
Operon nagB-nagA
  Site: AATGAAGTTTTATTTCAAA at -42 (score 5.3)
  nagB (HAPS_2072): Glucosamine-6-phosphate deaminase (EC 3.5.99.6)
  nagA (HAPS_2071): N-acetylglucosamine-6-phosphate deacetylase (EC 3.5.1.25)
Operon yhcH-siaR-nanA
  Sites: AATCAAGTAAATTGTGATT at -153 (score 4.4); TATGGAGTATATTTTCTTT at -80 (score 4.8)
  yhcH (HAPS_0408): Uncharacterized protein yhcH
  siaR (HAPS_0407): Sialic acid utilization regulator, RpiR family
  nanA (HAPS_0406): N-acetylneuraminate lyase (EC 4.1.3.3)
Operon nanE-nanK
  Sites: AATCGATTAAAACTCGTTT at -191 (score 4.1); TTTGGAGTAAATTTTCTTT at -43 (score 4.6)
  nanE (HAPS_1216): N-acetylmannosamine-6-phosphate 2-epimerase (EC 5.1.3.9)
  nanK (HAPS_1215): N-acetylmannosamine kinase (EC 2.7.1.60)
